MNXR169886: L-threonate 2-dehydrogenase

Reaction: NADH (MNXM10) + H(+) (MNXM1) + 2-dehydro-L-erythronate (MNXM479112) = L-threonate (MNXM1364438) + NAD(+) (MNXM8)
Mass and charge balanced.
Compounds:
- NADH (MNXM10; chebi:57945), C21H27N7O14P2, charge -2, SMILES NC(=O)C1=CN([C@@H]2O[C@H](COP(=O)([O-])OP(=O)([O-])OC[C@H]3O[C@@H](N4C=NC5=C4N=CN=C5N)[C@H](O)[C@@H]3O)[C@@H](O)[C@H]2O)C=CC1
- H(+) (MNXM1; mnx:PROTON), H, charge 1, SMILES [H+]
- 2-dehydro-L-erythronate (MNXM479112; chebi:136669), C4H5O5, charge -1, SMILES O=C([O-])C(=O)[C@@H](O)CO
- L-threonate (MNXM1364438; chebi:57561), C4H7O5, charge -1, SMILES O=C([O-])[C@H](O)[C@@H](O)CO
- NAD(+) (MNXM8; chebi:57540), C21H26N7O14P2, charge -1, SMILES NC(=O)C1=CC=C[N+]([C@@H]2O[C@H](COP(=O)([O-])OP(=O)([O-])OC[C@H]3O[C@@H](N4C=NC5=C4N=CN=C5N)[C@H](O)[C@@H]3O)[C@@H](O)[C@H]2O)=C1
EC numbers: 1.1.1.411 (L-threonate 2-dehydrogenase)

The same reaction in each source database:
- MetaCyc RXN-18590: L-threonate + NAD+ => 2-dehydro-L-erythronate + NADH + H+
- Rhea 52548: L-threonate + NAD(+) = 2-dehydro-L-erythronate + NADH + H(+)
- ModelSEED rxn46099: NAD + Threonate = NADH + H+ + (3S)-3,4-dihydroxy-2-oxobutanoate
